DAZAP2
Organism: Homo sapiens
Identifier: Q15038
Protein name: DAZ-associated protein 2

Regulation collected from pathway and interaction resources:
- HIPK2 (Homeodomain-interacting protein kinase 2) inhibits DAZAP2 [SIGNOR; PMID 33591310]
- hsa-miR-302a-3p targets the mRNA of DAZAP2 [miRTarBase; PMID 22012620]
- Binding partners, no direction known: AATF [HPRD, SPIKE; PMID 16189514, 16713569]; ARID5A [HuRI, IntAct; PMID 25416956, 32296183]; ATXN1 [HPRD, Lit-BM-17, SPIKE; PMID 16713569]; BAG3 [HPRD, HuRI, IntAct, SPIKE; PMID 16189514, 25416956, 32296183, 16713569]; BATF2 [HPRD, IntAct, SPIKE; PMID 16189514, 19060904, 17145710]; C1orf94 [HPRD, HuRI, IntAct; PMID 16189514, 25416956, 32296183]; CALCOCO2 [HPRD, IntAct, SPIKE; PMID 16189514, 25416956, 17145710]; CCDC120 [HPRD, SPIKE; PMID 16189514, 17145710]; CELF5 [HuRI, IntAct; PMID 32296183]; DAZ1 [HPRD, Lit-BM-17; PMID 10857750]; DAZAP2 [HPRD, HuRI, IntAct; PMID 16189514, 25416956, 32296183]; DAZL [HPRD, SPIKE; PMID 10857750, 16713569]; DCUN1D1 [HPRD, HuRI, IntAct, SPIKE; PMID 16189514, 25416956, 32296183, 17145710]; EXD3 [HPRD, IntAct, SPIKE; PMID 16189514, 19060904]; GPSM1 [HPRD, SPIKE; PMID 16189514, 16713569]; HGS [HPRD, HuRI, IntAct, SPIKE; PMID 16189514, 25416956, 32296183, 16713569]; KRTAP19-3 [HuRI, IntAct; PMID 32296183]; KRTAP19-5 [HuRI, IntAct; PMID 25416956, 32296183]; KRTAP8-1 [HuRI, IntAct; PMID 25416956, 32296183]; LMO2 [HPRD, SPIKE; PMID 16189514, 16713569]; MAGED1 [HuRI, IntAct; PMID 21516116, 32296183]; NDUFA5 [HPRD, SPIKE; PMID 16189514, 16713569]; NEDD4 [HPRD, SPIKE; PMID 11342538, 16713569]; NOC4L [HPRD, SPIKE; PMID 16189514, 17145710]; OPTN [HuRI, IntAct; PMID 25416956, 32296183]; OTULIN [HuRI, IntAct; PMID 25416956, 32296183]; PEF1 [HuRI, IntAct, SPIKE; PMID 16189514, 19060904, 32296183, 17145710]; PLEKHB2 [HuRI, IntAct; PMID 25416956, 32296183]; PLSCR1 [HPRD, IntAct, SPIKE; PMID 16189514, 25416956, 16713569]; POGZ [HuRI, IntAct; PMID 25416956, 32296183]
- Binding partners, no direction known: POLI [HPRD, IntAct, SPIKE; PMID 16189514, 19060904, 16713569]; PRR20C [HuRI, IntAct; PMID 25416956]; Q96C32 [HuRI, IntAct; PMID 16189514, 25416956]; RBFOX1 [HuRI, IntAct; PMID 24722188, 32296183]; RBFOX2 [HINT, HPRD, HuRI, IntAct, SPIKE; PMID 33961781, 16189514, 25416956, 32296183, 16713569]; RBPMS [HPRD, HuRI, IntAct, SPIKE; PMID 16189514, 25416956, 27107012, 32296183, 16713569]; RHOXF2 [HPRD, HuRI, IntAct, SPIKE; PMID 16189514, 19060904, 25416956, 32296183]; RNF208 [HuRI, IntAct, SPIKE; PMID 16189514, 25416956, 32296183]; RPS27A [HPRD, HuRI, IntAct, SPIKE; PMID 16189514, 25416956, 32296183, 16713569]; SEPTIN2 [HPRD, SPIKE; PMID 16189514, 16713569]; SMAP2 [HuRI, IntAct; PMID 25416956, 32296183]; SMURF2 [BioGRID, HINT, HPRD, Lit-BM-17, SPIKE; PMID 22070932, 15231748, 16713569]; SPMIP9 [HuRI, IntAct; PMID 25416956, 31515488, 32296183]; SQSTM1 [HuRI, IntAct; PMID 21900206, 32296183]; STAM2 [HPRD, HuRI, IntAct, SPIKE; PMID 16189514, 25416956, 32296183, 16713569]; TAX1BP1 [HuRI, IntAct; PMID 25416956, 32296183]; TENT5B [HuRI, IntAct; PMID 19060904, 32296183]; TENT5C [HPRD, SPIKE; PMID 16189514, 16713569]; TLE1 [HPRD, IntAct, Lit-BM-17, SPIKE; PMID 16169070, 20211142, 21900206, 16713569]; TNIP3 [HuRI, IntAct; PMID 25416956, 32296183]; TOLLIP [HPRD, HuRI, IntAct, SPIKE; PMID 16189514, 19060904, 25416956, 32296183, 16713569]; UBA52 [HuRI, IntAct; PMID 21900206, 32296183]; UBAC1 [HPRD, HuRI, IntAct, SPIKE; PMID 16189514, 25416956, 32296183, 16713569]; UBASH3A [HuRI, IntAct; PMID 21516116, 25416956]; UBASH3B [HuRI, IntAct; PMID 25416956, 32296183]; UBB [HPRD, HuRI, IntAct, SPIKE; PMID 16189514, 21516116, 32296183, 16713569]; UBC [HPRD, SPIKE; PMID 16189514, 16713569]; UBQLN4 [HPRD, SPIKE; PMID 16713569]; VHLL [HuRI, IntAct; PMID 25416956, 32296183]; VPS37C [HuRI, IntAct; PMID 25416956, 32296183]
- Binding partners, no direction known: WWP1 [HPRD, SPIKE; PMID 16189514, 16713569]; ZC3H10 [HuRI, IntAct, SPIKE; PMID 19060904, 32296183]; ZFAND2B [HPRD, HuRI, IntAct, SPIKE; PMID 16189514, 19060904, 25416956, 31515488, 32296183, 17145710]; ZFYVE9 [HPRD, SPIKE; PMID 15231748, 16713569]; ZNF581 [HPRD, SPIKE; PMID 16189514, 16713569]

Intercellular roles and location: intracellular